# CWF19-like protein 1
KEGG ortholog K24939
Symbol: CWF19L1, DRN1

[Diseases]
Autosomal recessive spinocerebellar ataxias (H01891)

[Functional classification]
KEGG Orthology (KO) > Brite Hierarchies > Protein families: genetic information processing > Spliceosome
Spliceosome > Other splicing related proteins > Spliceosome associated proteins (SAPs) > Other SAPs

[Genes in model organisms]
Homo sapiens (human): CWF19L1
Mus musculus (house mouse): Cwf19l1
Drosophila melanogaster (fruit fly): CG7741
Caenorhabditis elegans (nematode): cwf-19L1
Saccharomyces cerevisiae (budding yeast): DRN1
Arabidopsis thaliana (thale cress): AT5G56900
Rattus norvegicus (rat): Cwf19l1
Danio rerio (zebrafish): cwf19l1
Schizosaccharomyces pombe (fission yeast): mug161
Oryza sativa japonica (Japanese rice): OsC3H59

[Cross-references]
GO: 0061632

[References]
Masaki S et al. Identification of the specific interactors of the human lariat RNA debranching enzyme 1 protein. Int J Mol Sci 16:3705-21 (2015) doi:10.3390/ijms16023705
Garrey SM et al. A homolog of lariat-debranching enzyme modulates turnover of branched RNA. RNA 20:1337-48 (2014) doi:10.1261/rna.044602.114
